A KEGG ortholog group

## Functional classification
  KEGG Orthology (KO) > Brite Hierarchies > Protein families: genetic information processing > Chromosome and associated proteins
  Chromosome and associated proteins > Prokaryotic type > Nucleoid associated proteins > Other nucleoid associated proteins

This ortholog is DNA/RNA-binding protein Alba.
KEGG ortholog K03622
Symbol: albA, sso10b

## Cross-references
  COG: COG1581

## References
  Guo R et al. Ssh10b, a conserved thermophilic archaeal protein, binds RNA in vivo. Mol Microbiol 50:1605-15 (2003) doi:10.1046/j.1365-2958.2003.03793.x
  Jelinska C et al. Dimer-dimer stacking interactions are important for nucleic acid binding by the archaeal chromatin protein Alba. Biochem J 427:49-55 (2010) doi:10.1042/BJ20091841
